Bismuth subcitrate
KEGG drug group DG00027

## Members
D07587  Bismuth subcitrate
D09739  Bismuth subcitrate potassium (USAN)

## Comment
ATC code: A02BX05
